Urate regulation and acute immune response enabled by uox Drer
Organism: Danio rerio
Type: Gene Ontology causal activity model
Gene products: uox

Activities:
1. activity of uox [PMID 36553446]
   is causally upstream of or within urate metabolic process [PMID 36553446]